SPOCK2 (sparc/osteonectin, cwcv and kazal-like domains proteoglycan (testican) 2)
Signalling relations curated in SPIKE. Organism: Homo sapiens.

- Interacts with: PLXNB3 (Y2H) [PMID 17145710]